Steroid biosynthesis (pathway)

ModelSEED model template for fungi. Each reaction is followed by the functional roles that bring it into a model.

2 Farnesyldiphosphate <=> PPi + Presqualene diphosphate (rxn00498; conditional)
NADPH + H+ + Presqualene diphosphate <=> NADP + PPi + Supraene (rxn02062; conditional)
NADPH + O2 + H+ + Supraene <=> H2O + NADP + Squalene 2,3-oxide (rxn02063; conditional)
Squalene 2,3-oxide <=> Lanosterol (rxn02290; conditional)
NADPH + H+ + Lanosterol <=> NADP + 24,25-Dihydrolanosterol (rxn02618; conditional)
NADP + Cholesterol <=> NADPH + H+ + Desmosterol (rxn01063; conditional)
NAD + Cholesterol <=> NADH + H+ + Provitamin D3 (rxn01058; conditional)
NADP + Cholesterol <=> NADPH + H+ + Provitamin D3 (rxn01062; conditional)
NADPH + O2 + H+ + Calcidiol <=> H2O + NADP + Calcitriol (rxn02578; conditional)
Cycloeucalenol <=> Obtusifoliol (rxn02677; conditional)
3 NADPH + 3 O2 + 2 H+ + Obtusifoliol <=> 4 H2O + 3 NADP + Formate + delta8,14 -Sterol (rxn03996; conditional)
NADPH + H+ + delta8,14 -Sterol <=> NADP + 4alpha-Methylfecosterol (rxn07314; conditional)
4alpha-Methylfecosterol <=> 24-Methylene lophenol (rxn07315; conditional)
S-Adenosyl-L-methionine + 24-Methylene lophenol <=> S-Adenosyl-homocysteine + H+ + 24-Ethylidene lophenol (rxn04028; conditional)
S-Adenosyl-L-methionine + Zymosterol <=> S-Adenosyl-homocysteine + H+ + Fecosterol (rxn03063; conditional)
NADP + Zymostenol <=> NADPH + H+ + Zymosterol (rxn03007; conditional)
Lathosterol <=> Zymostenol (rxn02407; conditional)
NADP + 14-Demethyllanosterol <=> NADPH + H+ + 4,4-Dimethyl-5alpha-cholesta-8,14,24-trien-3beta-ol (rxn03911; conditional)
NADP + Ergosterol <=> NADPH + H+ + 5,7,22,24(28)-Ergostatetraenol (rxn03913; conditional)
H2O + Calcidiol + Oxidizedferredoxin <=> O2 + 2 H+ + Vitamin D3 + Reducedferredoxin (rxn06424; conditional)
S-Adenosyl-L-methionine + Cycloartenol <=> S-Adenosyl-homocysteine + H+ + 24-Methylenecycloartanol (rxn07312; conditional)
NADPH + H+ + Isofucosterol <=> NADP + Sitosterol (rxn07319; conditional)
NADPH + H+ + 24-Methylenecholesterol <=> NADP + Campesterol (rxn07324; conditional)
Fecosterol <=> Episterol (rxn07328; gapfilling)
NADP + Episterol <=> NADPH + H+ + 5,7,24(28)-Ergostatrienol (rxn07336; conditional)
  requires: lathosterol oxidase (EC 1.14.21.6)
NADP + 5,7,24(28)-Ergostatrienol <=> NADPH + H+ + 5,7,22,24(28)-Ergostatetraenol (rxn07337; gapfilling)
NADPH + H+ + 14-Demethyllanosterol <=> NADP + 4,4-Dimethyl-5alpha-cholesta-8-en-3beta-ol (rxn11681; conditional)
NADPH + H+ + 7-Dehydrodesmosterol <=> NADP + Provitamin D3 (rxn11682; conditional)
3 NADPH + 3 O2 + 2 H+ + 14-Demethyllanosterol <=> 4 H2O + 3 NADP + 4alpha-Methylzymosterol-4-carboxylate (rxn11683; conditional)
NADP + 4alpha-Methylzymosterol-4-carboxylate <=> NADPH + CO2 + 3-Keto-4-methylzymosterol (rxn07325; conditional)
  requires: sterol-4alpha-carboxylate 3-dehydrogenase (decarboxylating) (EC 1.1.1.170)
NADPH + H+ + 3-Keto-4-methylzymosterol <=> NADP + 4-methylzymosterol (rxn14019; conditional)
  requires: 3-keto-steroid reductase (EC 1.1.1.270)
H2O + Cholesterol ester <=> Carboxylic acid + Cholesterol (rxn01066; conditional)
Cholesterol + Acyl-CoA <=> CoA + Cholesterol ester (rxn06002; conditional)
Squalene 2,3-oxide <=> Cycloartenol (rxn02291; conditional)
NADH + O2 + H+ + Lathosterol <=> 2 H2O + NAD + Provitamin D3 (rxn02371; conditional)
  requires: lathosterol oxidase (EC 1.14.21.6)
Zymosterol <=> 5alpha-Cholesta-7,24-dien-3beta-ol (rxn03281; conditional)
NADP + Lathosterol <=> NADPH + H+ + 5alpha-Cholesta-7,24-dien-3beta-ol (rxn03973; conditional)
NADPH + O2 + H+ + Lathosterol <=> 2 H2O + NADP + Provitamin D3 (rxn04993; conditional)
  requires: lathosterol oxidase (EC 1.14.21.6)
3 NADPH + 3 O2 + 2 H+ + Lanosterol <=> 4 H2O + 3 NADP + Formate + 4,4-Dimethyl-5alpha-cholesta-8,14,24-trien-3beta-ol (rxn03912; conditional)